Caption: Model for initial bacterial transcription. The progress of initial transcription is illustrated by depicting RNAP (yellow block) at key points of the inferred mechanism. The mechanism includes three competing reaction pathways, which the ITC can embark on. Productive Transcription pathway (highlighted in green) results in promoter escape and synthesis of full-length RNA. Abortive Initiation pathway (highlighted in red) leads to the synthesis and dissociation of short RNA products. Futile Cycling (highlighted in blue) temporarily traps the ITC6 into catalytically inactive interconverting pre-translocated and backtracked states, respectively. Purple finger shows the different conformations of σ3.2. Green triangle marks the template base for the next incoming nucleotide in the active site of RNAP. Red and black strands represent the nascent RNA and template DNA, respectively. The multi-timescale transitions between PS and US in Fig. have here been broken up to suggest a simple composition that would give rise to the two timescales observed in Fig. . The numeration (1, 2, and 3) indicates the three significant molecular mechanisms described by the model: the initial barrier imposed by σ3.2 to the transcript elongation, the subsequent loss of catalytic conformation and the RNA-dependent reversible backtracking, respectively. The US, PS, and FS FRET levels observed during the experiments are indicated at the bottom of the schematic
Paper: Pausing controls branching between productive and non-productive pathways during initial transcription in bacteria. David Dulin, et al. Nat Commun. 2018;9:1478. PMC5902446, F6
Pathway figure: Model for initial bacterial transcription
